MNXR103229: Phosphatidylserine decarboxylase (n-C12:0)

Reaction: CO2 (MNXM13) + 1,2-didodecanoyl-sn-glycero-3-phosphoethanolamine (MNXM733471) = 2 H(+) (MNXM1) + Phosphatidylserine (didodecanoyl, n-C12:0) (MNXM7659)
Mass and charge balanced.
EC numbers: 4.1.1.65 (phosphatidylserine decarboxylase)

The same reaction in each source database:
- BiGG PSD120 (Phosphatidylserine decarboxylase (n-C12:0)): CO2 CO2 + Phosphatidylethanolamine (didodecanoyl, n-C12:0) = H+ + Phosphatidylserine (didodecanoyl, n-C12:0)
